RHEA:79043: ergothioneine (thione form) + H(+) = ergothioneine

Participants:
- ergothioneine (thione form) [ergothioneine thione form]: CHEBI:82707; formula C9H15N3O2S, charge 0; SMILES C[N+](C)(C)[C@@H](Cc1c[nH]c(=S)[nH]1)C(=O)[O-]
- H(+) [hydron]: CHEBI:15378; formula H, charge 1; SMILES [H+]
- ergothioneine [ergothioneine(1+)]: CHEBI:134344; formula C9H16N3O2S, charge 1; SMILES C[N+](C)(C)[C@@H](Cc1c[nH]c(S)[nH+]1)C(=O)[O-]
Reaction SMILES (left to right): C[N+](C)(C)[C@@H](CC1=CNC(=S)N1)C(=O)[O-].[H+]>>C[N+](C)(C)[C@@H](CC1=CNC(S)=[NH+]1)C(=O)[O-]
Status: approved, chemically balanced.
Cross-references: MetaCyc RXN-15804
Comment: This reaction can occur spontaneously. Published in Motohasi, N, Mori, I & Sugiura, Y (1976) 13C-nuclear magnetic resonance and Raman spectroscopic studies on ionization and mercury complex of ergothioneine. Chem Pharm Bull (Tokyo) 24, 1737–1741 DOI: 10.1248/cpb.24.1737

Literature: PMID:33244403
